Organism: Saccharomyces cerevisiae S288C
EC: 2.4.1.83

Reactions catalysed
Guanosine diphosphate mannose + Dolichol phosphate => Guanosine diphosphate + dolichyl β-D-mannosyl phosphate 	

Function
Transfers mannose from GDP-mannose to dolichol monophosphate to form dolichol phosphate mannose (Dol-P-Man) which is the mannosyl donor in pathways leading to N-glycosylation, glycosyl phosphatidylinositol membrane anchoring, and O-mannosylation of proteins.

Enzyme or complex: dolichyl-phosphate mannose synthase (Dolichol-phosphate mannosyltransferase, DPM1, UniProt P14020)